Zcchc16, zinc finger, CCHC domain containing 16
Organism: Mus musculus
Type: Gene Ontology causal activity model
Gene products: Rtl4

Activities:
1. activity of Rtl4 [PMID 26402067]
   is causally upstream of or within norepinephrine metabolic process [PMID 26402067]

2. activity of Rtl4 [PMID 26402067]
   is causally upstream of or within cognition [PMID 26402067]